# MOGAT2 (2-acylglycerol O-acyltransferase 2, Q3SYC2), Homo sapiens

Lipid metabolism enzyme curated in SwissLipids (SLP:000000299). Curated reactions: 23.

1. 2-(9Z)-octadecenoylglycerol + (9Z)-octadecenoyl-CoA => 1,2-di-(9Z-octadecenoyl)-sn-glycerol + CoA (RHEA:37912)
2. (9Z)-octadecenoyl-CoA + 1-(9Z)-octadecenoylglycerol => CoA + 1,2-dioleoylglycerol (RHEA:37916)
3. 2-(9Z)-octadecenoylglycerol + octanoyl-CoA => 1-octanoyl-2-(9Z)-octadecenoyl-sn-glycerol + CoA (RHEA:38060)
4. butanoyl-CoA + 2-(9Z)-octadecenoylglycerol => 1-butyryl-2-(9Z)-octadecenoyl-sn-glycerol + CoA (RHEA:38052)
5. 2-(9Z)-octadecenoylglycerol + dodecanoyl-CoA => CoA + 1-dodecanoyl-2-(9Z-octadecenoyl)-sn-glycerol (RHEA:38064)
6. tetradecanoyl-CoA + 2-(9Z)-octadecenoylglycerol => 1-tetradecanoyl-2-(9Z-octadecenoyl)-sn-glycerol + CoA (RHEA:38068)
7. 2-(9Z)-octadecenoylglycerol + hexadecanoyl-CoA => CoA + 1-hexadecanoyl-2-(9Z-octadecenoyl)-sn-glycerol (RHEA:38072)
8. 2-(9Z)-octadecenoylglycerol + octadecanoyl-CoA => 1-octadecanoyl-2-(9Z-octadecenoyl)-sn-glycerol + CoA (RHEA:38076)
9. eicosanoyl-CoA + 2-(9Z)-octadecenoylglycerol => CoA + 1-eicosanoyl-2-(9Z-octadecenoyl)-sn-glycerol (RHEA:38080)
10. (9Z,12Z)-octadecadienoyl-CoA + 2-(9Z)-octadecenoylglycerol => CoA + 1-(9Z,12Z-octadecadienoyl)-2-(9Z-octadecenoyl)-sn-glycerol (RHEA:38084)
11. 2-(9Z)-octadecenoylglycerol + (5Z,8Z,11Z,14Z)-eicosatetraenoyl-CoA => 1-(5Z,8Z,11Z,14Z-eicosatetraenoyl)-2-(9Z-octadecenoyl)-sn-glycerol + CoA (RHEA:38088)
12. 1-monolauroylglycerol + (9Z)-octadecenoyl-CoA => 1-lauroyl-2-oleoylglycerol + CoA (RHEA:38116)
13. 1-monomyristoylglycerol + (9Z)-octadecenoyl-CoA => CoA + 1-myristoyl-2-oleoylglycerol (RHEA:38120)
14. (9Z)-octadecenoyl-CoA + 1-hexadecanoylglycerol => CoA + 1-hexadecanoyl-2-(9Z)-octadecenoylglycerol (RHEA:38124)
15. 1 1-octadecanoylglycerol + 1 (9Z)-octadecenoyl-CoA => 1 1-octadecanoyl-2-(9Z)-octadecenoylglycerol + 1 CoA (RHEA:38128)
16. 1-monolinolein + (9Z)-octadecenoyl-CoA => 1-linoleoyl-2-oleoylglycerol + CoA (RHEA:38132)
17. 1-alpha-linolenoylglycerol + (9Z)-octadecenoyl-CoA => CoA + 1-alpha-linolenoyl-2-oleoylglycerol (RHEA:38136)
18. (9Z)-octadecenoyl-CoA + 1-(5Z,8Z,11Z,14Z-eicosatetraenoyl)-glycerol => 1-(5Z,8Z,11Z,14Z-eicosatetraenoyl)-2-(9Z-octadecenoyl)-glycerol + CoA (RHEA:38140)
19. hexadecanoyl-CoA + hexadecane-1,2-diol => 2-hydroxyhexadecyl hexadecanoate + CoA (RHEA:38172)
20. (9Z)-octadecenoyl-CoA + 1,2-di-(9Z-octadecenoyl)-sn-glycerol => 1,2,3-tri-(9Z-octadecenoyl)-sn-glycerol + CoA (RHEA:38220)
21. 1 1-monocaprylglycerol + 1 (9Z)-octadecenoyl-CoA => 1 CoA + 1 1-decanoyl-2-(9Z-octadecenoyl)-glycerol (RHEA:38020)
22. 1 1-O-(9Z-octadecenyl)-glycerol + 1 (9Z)-octadecenoyl-CoA => 1 1-O-(9Z-octadecenyl)-mono-(9Z-octadecenoyl)-glycerol + 1 CoA (RHEA:55341)
23. 1 1-O-(9Z-octadecenyl)-mono-(9Z-octadecenoyl)-glycerol + 1 (9Z)-octadecenoyl-CoA => 1 CoA + 1 1-O-(9Z-octadecenyl)-2,3-di-(9Z-octadecenoyl)glycerol (RHEA:55345)